MNXR161907: Phospholipid: diacylglycerol acyltransferase (16:0/20:5(5Z,8Z,11Z,14Z,17Z)/22:6(4Z,7Z,10Z,13Z,16Z,19Z))

Reaction: 1,2-Diacyl-sn-glycerol(16:0/20:5(5Z,8Z,11Z,14Z,17Z)) + Phosphatidylcholine(18:2(9Z,12Z)/22:6(4Z,7Z,10Z,13Z,16Z,19Z)) = 1-18:2(9Z,12Z)-2-lysophosphatidylcholine + Triacylglycerol (16:0/20:5(5Z,8Z,11Z,14Z,17Z)/22:6(4Z,7Z,10Z,13Z,16Z,19Z))
Not balanced or not checked.
Compounds:
- 1,2-Diacyl-sn-glycerol(16:0/20:5(5Z,8Z,11Z,14Z,17Z)) (MNXM1091517; biggM:12dgr160205n3)
- Phosphatidylcholine(18:2(9Z,12Z)/22:6(4Z,7Z,10Z,13Z,16Z,19Z)) (MNXM1093791; biggM:pc182n6226n3)
- 1-18:2(9Z,12Z)-2-lysophosphatidylcholine (MNXM1091653; biggM:1agpc182)
- Triacylglycerol (16:0/20:5(5Z,8Z,11Z,14Z,17Z)/22:6(4Z,7Z,10Z,13Z,16Z,19Z)) (MNXM1094185; biggM:tag160205n3226n3)

The same reaction in each source database:
- BiGG PLDAGAT_PALM_EPA_DHA_PC_8_c (Phospholipid: diacylglycerol acyltransferase (16:0/20:5(5Z,8Z,11Z,14Z,17Z)/22:6(4Z,7Z,10Z,13Z,16Z,19Z))): 1-18:2(9Z,12Z)-2-lysophosphatidylcholine + Triacylglycerol (16:0/20:5(5Z,8Z,11Z,14Z,17Z)/22:6(4Z,7Z,10Z,13Z,16Z,19Z)) = 1,2-Diacyl-sn-glycerol(16:0/20:5(5Z,8Z,11Z,14Z,17Z)) + Phosphatidylcholine(18:2(9Z,12Z)/22:6(4Z,7Z,10Z,13Z,16Z,19Z))
